Peptidoglycan recycling in Salmonella dublin (strain CT_02021853)

Class: Cell wall biogenesis

Member: Anhydro-N-acetylmuramic acid kinase, gene anmK (SeD_A1897), UniProt B5FIF7, EC 2.7.1.170
  1,6-anhydro-N-acetyl-beta-muramate + ATP + H2O = N-acetyl-D-muramate 6-phosphate + ADP + H(+) [RHEA:24952]
  Evidence for the pathway: by sequence model
Member: N-acetylmuramic acid 6-phosphate etherase, gene murQ (SeD_A2949), UniProt B5FRB5, EC 4.2.1.126
  N-acetyl-D-muramate 6-phosphate + H2O = N-acetyl-D-glucosamine 6-phosphate + (R)-lactate [RHEA:26410]
  Function: Specifically catalyzes the cleavage of the D-lactyl ether substituent of MurNAc 6-phosphate, producing GlcNAc 6-phosphate and D-lactate. Together with AnmK, is also required for the utilization of anhydro-N-acetylmuramic acid (anhMurNAc) either imported from the medium or derived from its own cell wall murein, and thus plays a role in cell wall recycling.
  Evidence for the pathway: by sequence model
Member: N-acetyl-D-glucosamine kinase, gene nagK (SeD_A2148), UniProt B5FK86, EC 2.7.1.59
  N-acetyl-D-glucosamine + ATP = N-acetyl-D-glucosamine 6-phosphate + ADP + H(+) [RHEA:17417]
  Function: Catalyzes the phosphorylation of N-acetyl-D-glucosamine (GlcNAc) derived from cell-wall degradation, yielding GlcNAc-6-P.
  Evidence for the pathway: by sequence model
Member: Beta-hexosaminidase, gene nagZ (SeD_A2160), UniProt B5FK98, EC 3.2.1.52
  Hydrolysis of terminal non-reducing N-acetyl-D-hexosamine residues in N-acetyl-beta-D-hexosaminides.
  Location: Cytoplasm
  Evidence for the pathway: by sequence model
